Curated chemical-gene interactions, Comparative Toxicogenomics Database
Organism: Homo sapiens

Interactions in context:
- the compound inhibits the reaction [AICA ribonucleotide results in decreased activity of INSR promoter] (PMID 15694368)
- the compound inhibits the reaction [AICA ribonucleotide results in decreased expression of INSR mRNA] (PMID 15694368)
- the compound inhibits the reaction [AICA ribonucleotide results in decreased expression of INSR protein] (PMID 15694368)

Compound: 5'-amino-5'-deoxyadenosine (MeSH C057928)
